Bordbar2011_MultiTissueType_MetabolicNetwork (BioModels MODEL1111070003): Reactions with no subsystem (part 7 of 8)
Organism: Homo sapiens
1446 reactions.

1052. Palmitoyl-CoA desaturase (n-C16:0CoA -> C16:1CoA, n-7)
   H+ + NADPH + O2 + Palmitoyl-CoA (n-C16:0CoA) => 2 H2O + "hexadecenoyl-CoA (C16:1CoA, n-7)" + NADP+  (myocyte_cytosol)

1053. carnitine hexadecenoyltransferase (C16:1Crn, n7)
   L-Carnitine + "hexadecenoyl-CoA (C16:1CoA, n-7)" <=> CoA + "hexadecenoyl carnitine (C16:1Crn, n-7)"  (myocyte_cytosol)

1054. fatty-acid--CoA ligase (hexadecenoate, C16:1 n-7)
   ATP + CoA + "hexadecenoate (C16:1, n-7)" <=> AMP + "hexadecenoyl-CoA (C16:1CoA, n-7)" + Diphosphate  (myocyte_cytosol)

1055. serine C-palmitoyltransferase
   H+ + Palmitoyl-CoA (n-C16:0CoA) + L-Serine => 3-Dehydrosphinganine + CO2 + CoA  (myocyte_cytosol)

1056. 3-Dehydrosphinganine reductase
   3-Dehydrosphinganine + H+ + NADPH => NADP+ + Sphinganine  (myocyte_cytosol)

1057. fatty acid synthase (n-C18:0)
   3 H+ + hexadecanoate (n-C16:0) + Malonyl-CoA + 2 NADPH => CO2 + CoA + H2O + 2 NADP+ + octadecanoate (n-C18:0)  (myocyte_cytosol)

1058. fatty-acid--CoA ligase (octadecanoate)
   ATP + CoA + octadecanoate (n-C18:0) <=> AMP + Diphosphate + Stearyl-CoA (n-C18:0CoA)  (myocyte_cytosol)

1059. carnitine octadecanoyltransferase (C18:0Crn)
   L-Carnitine + Stearyl-CoA (n-C18:0CoA) <=> CoA + Stearoylcarnitine (C18:0Crn)  (myocyte_cytosol)

1060. stearoyl-CoA desaturase (n-C18:0CoA -> C18:1CoA, n-9), adipocyte
   H+ + NADPH + O2 + Stearyl-CoA (n-C18:0CoA) => 2 H2O + NADP+ + "octadecenoyl-CoA (C18:1CoA, n-9)"  (myocyte_cytosol)

1061. carnitine octadecenoyltransferase (C18:1Crn, n9)
   L-Carnitine + "octadecenoyl-CoA (C18:1CoA, n-9)" <=> CoA + "octadecenoyl carnitine (C18:1Crn, n9)"  (myocyte_cytosol)

1062. fatty-acid--CoA ligase (octadecenoate, C18:1 n-9)
   ATP + CoA + "octadecenoate (C18:1, n-9)" <=> AMP + "octadecenoyl-CoA (C18:1CoA, n-9)" + Diphosphate  (myocyte_cytosol)

1063. fatty-acid--CoA ligase (heptadecanoate, C17:0)
   ATP + CoA + heptadecanoate (C17:0) <=> AMP + heptadecanoyl CoA (C17:0CoA) + Diphosphate  (myocyte_cytosol)

1064. carnitine pentadecanoyltransferase (C17:0Crn)
   L-Carnitine + heptadecanoyl CoA (C17:0CoA) <=> CoA + heptadecanoyl carnitine (C17:0Crn)  (myocyte_cytosol)

1065. fatty-acid--CoA ligase (octadecadienoate, C18:3 n-3), hepatocyte
   ATP + CoA + "octadecatrienoate (C18:3, n-3)" <=> AMP + "octadecatrienoyl-CoA (C18:3CoA, n-3)" + Diphosphate  (myocyte_cytosol)

1066. carnitine octadecatrienoyltransferase (C18:3Crn, n3)
   L-Carnitine + "octadecatrienoyl-CoA (C18:3CoA, n-3)" <=> CoA + "octadecatrienoyl carnitine (C18:3Crn, n3)"  (myocyte_cytosol)

1067. stearoyl-CoA desaturase (C18:3CoA, n3 -> C18:4CoA, n3)
   H+ + NADPH + O2 + "octadecatrienoyl-CoA (C18:3CoA, n-3)" => 2 H2O + NADP+ + "stearidonyl coenzyme A (C18:4CoA, n-3)"  (myocyte_cytosol)

1068. fatty-acyl-CoA elongation (C20:4CoA, n3)
   5 H+ + Malonyl-CoA + 4 NADPH + O2 + "stearidonyl coenzyme A (C18:4CoA, n-3)" => CO2 + CoA + "eicosatetraenoyl-CoA (C20:4CoA, n-3)" + 3 H2O + 4 NADP+  (myocyte_cytosol)

1069. fatty acyl-CoA desaturase (C20:4CoA, n3 -> C20:5CoA, n3)
   "eicosatetraenoyl-CoA (C20:4CoA, n-3)" + H+ + NADH + O2 => "eicosapentaenoyl-CoA (C20:5CoA, n-3)" + 2 H2O + NAD+  (myocyte_cytosol)

1070. fatty-acid--CoA ligase (octadecadienoate, C18:2 n-6)
   ATP + CoA + "octadecadienoate (C18:2, n-6)" <=> AMP + "octadecadienoyl-CoA (C18:2CoA, n-6)" + Diphosphate  (myocyte_cytosol)

1071. carnitine octadecadienoyltransferase (C18:2Crn, n6)
   L-Carnitine + "octadecadienoyl-CoA (C18:2CoA, n-6)" <=> CoA + "octadecadienoyl carnitine (C18:2Crn, n-6)"  (myocyte_cytosol)

1072. Oleoyl-CoA desaturase (C18:2CoA, n6 -> C18:3CoA, n6)
   H+ + NADPH + O2 + "octadecadienoyl-CoA (C18:2CoA, n-6)" => 2 H2O + NADP+ + "octadecatrienoyl-CoA (C18:3CoA, n-6)"  (myocyte_cytosol)

1073. fatty-acyl-CoA elongation (n-C20:3CoA, n6)
   5 H+ + Malonyl-CoA + 4 NADPH + O2 + "octadecatrienoyl-CoA (C18:3CoA, n-6)" => CO2 + CoA + "eicosatrienoyl-CoA (C20:3CoA, n-6)" + 3 H2O + 4 NADP+  (myocyte_cytosol)

1074. fatty-acid--CoA ligase (heptadecanoate, C15:0)
   ATP + CoA + pentadecanoate (C15:0) <=> AMP + pentadecanoyl-CoA (C15:0CoA) + Diphosphate  (myocyte_cytosol)

1075. carnitine pentadecanoyltransferase (C15:0Crn)
   L-Carnitine + pentadecanoyl-CoA (C15:0CoA) <=> CoA + pentadecanoylcarnitine (C15:0Crn)  (myocyte_cytosol)

1076. fatty acid synthase (C17:0), cytosol
   3 H+ + Malonyl-CoA + 2 NADPH + pentadecanoate (C15:0) => CO2 + CoA + H2O + heptadecanoate (C17:0) + 2 NADP+  (myocyte_cytosol)

1077. fatty-acid--CoA ligase (tetradecanoate)
   ATP + CoA + tetradecanoate (C14:0) <=> AMP + Diphosphate + Tetradecanoyl-CoA (n-C14:0CoA)  (myocyte_cytosol)

1078. carnitine tetradecanoyltransferase (C14:0Crn)
   L-Carnitine + Tetradecanoyl-CoA (n-C14:0CoA) <=> CoA + tetradecanoylcarnitine (C14:0Crn)  (myocyte_cytosol)

1079. fatty acid synthase (n-C16:0)
   3 H+ + Malonyl-CoA + 2 NADPH + tetradecanoate (C14:0) => CO2 + CoA + H2O + hexadecanoate (n-C16:0) + 2 NADP+  (myocyte_cytosol)

1080. acylglycerol kinase
   ATP + 0.001 "monoacylglycerol, human myocyte" => 0.001 "1-Acyl-sn-glycerol 3-phosphate, human myocyte" + ADP + H+  (myocyte_cytosol)

1081. monoacylglycerol hydrolase, human myocyte
   H2O + 0.001 "monoacylglycerol, human myocyte" => 0.028 "docosahexaenoate (C22:6, n-3)" + 0.015 "docosapentaenoate (C22:5, n-3)" + 0.018 "eicosapentaenoate (C20:5, n-3)" + 0.011 "eicosatrienoate (C20:3, n-6)" + 0.119 "eicosatetraenoate (C20:4, n-6)" + Glycerol + H+ + 0.224 hexadecanoate (n-C16:0) + 0.008 "hexadecenoate (C16:1, n-7)" + 0.003 heptadecanoate (C17:0) + 0.137 octadecanoate (n-C18:0) + 0.106 "octadecenoate (C18:1, n-9)" + 0.007 "octadecatrienoate (C18:3, n-3)" + 0.312 "octadecadienoate (C18:2, n-6)" + 0.002 pentadecanoate (C15:0) + 0.01 tetradecanoate (C14:0)  (myocyte_cytosol)

1082. glycerol kinase
   ATP + Glycerol => ADP + sn-Glycerol 3-phosphate + H+  (myocyte_cytosol)

1083. glycerol-3-phosphate dehydrogenase (NAD)
   sn-Glycerol 3-phosphate + NAD+ <=> Dihydroxyacetone phosphate + H+ + NADH  (myocyte_cytosol)

1084. fructose-bisphosphate aldolase
   "D-Fructose 1,6-bisphosphate" <=> Dihydroxyacetone phosphate + Glyceraldehyde 3-phosphate  (myocyte_cytosol)

1085. triose-phosphate isomerase
   Dihydroxyacetone phosphate <=> Glyceraldehyde 3-phosphate  (myocyte_cytosol)

1086. glyceraldehyde-3-phosphate dehydrogenase (NAD)
   Glyceraldehyde 3-phosphate + NAD+ + Phosphate <=> 3-Phospho-D-glyceroyl phosphate + H+ + NADH  (myocyte_cytosol)

1087. acylphosphatase
   3-Phospho-D-glyceroyl phosphate + H2O => 3-Phospho-D-glycerate + H+ + Phosphate  (myocyte_cytosol)

1088. phosphoglycerate dehydrogenase
   3-Phospho-D-glycerate + NAD+ <=> 3-Phosphohydroxypyruvate + H+ + NADH  (myocyte_cytosol)

1089. phosphoglycerate kinase
   3-Phospho-D-glyceroyl phosphate + ADP <=> 3-Phospho-D-glycerate + ATP  (myocyte_cytosol)

1090. phosphoglycerate mutase
   3-Phospho-D-glycerate <=> D-Glycerate 2-phosphate  (myocyte_cytosol)

1091. Diphosphoglyceromutase
   3-Phospho-D-glyceroyl phosphate <=> 3-Phospho-D-glycerol phosphate + H+  (myocyte_cytosol)

1092. Diphosphoglycerate phosphatase
   3-Phospho-D-glycerol phosphate + H2O => 3-Phospho-D-glycerate + Phosphate  (myocyte_cytosol)

1093. transaldolase
   Glyceraldehyde 3-phosphate + Sedoheptulose 7-phosphate <=> D-Erythrose 4-phosphate + D-Fructose 6-phosphate  (myocyte_cytosol)

1094. transketolase
   D-Erythrose 4-phosphate + D-Xylulose 5-phosphate <=> D-Fructose 6-phosphate + Glyceraldehyde 3-phosphate  (myocyte_cytosol)

1095. mannose-6-phosphate isomerase
   D-Mannose 6-phosphate <=> D-Fructose 6-phosphate  (myocyte_cytosol)

1096. phosphofructokinase
   ATP + D-Fructose 6-phosphate => ADP + "D-Fructose 1,6-bisphosphate" + H+  (myocyte_cytosol)

1097. fructose-bisphosphatase
   "D-Fructose 1,6-bisphosphate" + H2O => D-Fructose 6-phosphate + Phosphate  (myocyte_cytosol)

1098. 6-phosphofructo-2-kinase
   ATP + D-Fructose 6-phosphate => ADP + "D-Fructose 2,6-bisphosphate" + H+  (myocyte_cytosol)

1099. Fructose-2,6-bisphosphate 2-phosphatase
   "D-Fructose 2,6-bisphosphate" + H2O => D-Fructose 6-phosphate + Phosphate  (myocyte_cytosol)

1100. glucose-6-phosphate isomerase
   D-Glucose 6-phosphate <=> D-Fructose 6-phosphate  (myocyte_cytosol)

1101. transketolase
   alpha-D-Ribose 5-phosphate + D-Xylulose 5-phosphate <=> Glyceraldehyde 3-phosphate + Sedoheptulose 7-phosphate  (myocyte_cytosol)

1102. L-serine deaminase
   L-Serine => Ammonium + Pyruvate  (myocyte_cytosol)

1103. 4-hydroxyphenylpyruvate dioxygenase
   O2 + Phenylpyruvate => 2-Hydroxyphenylacetate + CO2  (myocyte_cytosol)

1104. non-enzymatic reaction
   H2O + 3-Sulfinylpyruvate => 2 H+ + Pyruvate + Sulfite  (myocyte_cytosol)

1105. 3-mercaptopyruvate sulfurtransferase
   Mercaptopyruvate + Sulfite => Pyruvate + Thiosulfate  (myocyte_cytosol)

1106. phosphopantothenate-cysteine ligase
   D-4'-Phosphopantothenate + CTP + L-Cysteine => N-((R)-4-Phosphopantothenoyl)-L-cysteine + CDP + H+ + Phosphate  (myocyte_cytosol)

1107. phosphopantothenoylcysteine decarboxylase
   N-((R)-4-Phosphopantothenoyl)-L-cysteine + H+ => CO2 + Pantetheine 4'-phosphate  (myocyte_cytosol)

1108. pantetheine-phosphate adenylyltransferase
   ATP + H+ + Pantetheine 4'-phosphate <=> Dephospho-CoA + Diphosphate  (myocyte_cytosol)

1109. dephospho-CoA kinase
   ATP + Dephospho-CoA => ADP + CoA + H+  (myocyte_cytosol)

1110. cytidylate kinase (CMP)
   ATP + CMP <=> ADP + CDP  (myocyte_cytosol)

1111. cytidylate kinase (CMP)(GTP)
   CMP + GTP <=> CDP + GDP  (myocyte_cytosol)

1112. nucleoside-diphosphate kinase (ATP:CDP)
   ATP + CDP <=> ADP + CTP  (myocyte_cytosol)

1113. choline phosphate cytididyltransferase
   Choline phosphate + CTP + H+ => CDPcholine + Diphosphate  (myocyte_cytosol)

1114. ribonucleoside-diphosphate reductase (CDP)
   CDP + Reduced thioredoxin => dCDP + H2O + Oxidized thioredoxin  (myocyte_cytosol)

1115. nucleoside-diphosphatase (dCDP)
   dCDP + H2O => dCMP + H+ + Phosphate  (myocyte_cytosol)

1116. dCMP deaminase
   dCMP + H+ + H2O => dUMP + Ammonium  (myocyte_cytosol)

1117. 5'-nucleotidase (dUMP)
   dUMP + H2O => Deoxyuridine + Phosphate  (myocyte_cytosol)

1118. deoxyuridine kinase (ATP:Deoxyuridine)
   ATP + Deoxyuridine => ADP + dUMP + H+  (myocyte_cytosol)

1119. thymidylate synthase
   dUMP + "5,10-Methylenetetrahydrofolate" <=> "7,8-Dihydrofolate" + dTMP  (myocyte_cytosol)

1120. dTMP kinase
   ATP + dTMP <=> ADP + dTDP  (myocyte_cytosol)

1121. nucleoside-diphosphate kinase (ATP:dTDP)
   ATP + dTDP <=> ADP + dTTP  (myocyte_cytosol)

1122. 5'-nucleotidase (dTMP)
   dTMP + H2O => Phosphate + Thymidine  (myocyte_cytosol)

1123. thymidine kinase (ATP:thymidine)
   ATP + Thymidine => ADP + dTMP + H+  (myocyte_cytosol)

1124. 5'-nucleotidase (dCMP)
   dCMP + H2O => Deoxycytidine + Phosphate  (myocyte_cytosol)

1125. deoxycytidine deaminase
   Deoxycytidine + H+ + H2O => Deoxyuridine + Ammonium  (myocyte_cytosol)

1126. nucleoside-diphosphate kinase (ATP:dCDP)
   ATP + dCDP <=> ADP + dCTP  (myocyte_cytosol)

1127. thioredoxin reductase (NADPH)
   H+ + NADPH + Oxidized thioredoxin <=> NADP+ + Reduced thioredoxin  (myocyte_cytosol)

1128. ribonucleoside-diphosphate reductase (ADP)
   ADP + Reduced thioredoxin => dADP + H2O + Oxidized thioredoxin  (myocyte_cytosol)

1129. nucleoside-diphosphate kinase (ATP:dADP)
   ATP + dADP <=> ADP + dATP  (myocyte_cytosol)

1130. ribonucleoside-diphosphate reductase (GDP)
   GDP + Reduced thioredoxin => dGDP + H2O + Oxidized thioredoxin  (myocyte_cytosol)

1131. deoxyguanylate kinase (dGMP:ATP)
   ATP + dGMP <=> ADP + dGDP  (myocyte_cytosol)

1132. nucleoside-diphosphate kinase (ATP:dGDP)
   ATP + dGDP <=> ADP + dGTP  (myocyte_cytosol)

1133. ribonucleoside-diphosphate reductase (UDP)
   Reduced thioredoxin + UDP => dUDP + H2O + Oxidized thioredoxin  (myocyte_cytosol)

1134. nucleoside-diphosphatase (dUDP)
   dUDP + H2O => dUMP + H+ + Phosphate  (myocyte_cytosol)

1135. nucleoside-diphosphate kinase (ATP:dUDP)
   ATP + dUDP <=> ADP + dUTP  (myocyte_cytosol)

1136. phosphopantothenate-cysteine ligase
   D-4'-Phosphopantothenate + ATP + L-Cysteine => N-((R)-4-Phosphopantothenoyl)-L-cysteine + AMP + H+ + Diphosphate  (myocyte_cytosol)

1137. methionine synthase
   5-Methyltetrahydrofolate + L-Homocysteine => H+ + L-Methionine + "5,6,7,8-Tetrahydrofolate"  (myocyte_cytosol)

1138. methionine adenosyltransferase
   ATP + H2O + L-Methionine => S-Adenosyl-L-methionine + Phosphate + Diphosphate  (myocyte_cytosol)

1139. adenosylmethionine decarboxylase
   S-Adenosyl-L-methionine + H+ => S-Adenosylmethioninamine + CO2  (myocyte_cytosol)

1140. guanidinoacetate N-methyltransferase
   S-Adenosyl-L-methionine + Glycocyamine <=> S-Adenosyl-L-homocysteine + Creatine + H+  (myocyte_cytosol)

1141. creatine kinase
   ATP + Creatine <=> ADP + Phosphocreatine  (myocyte_cytosol)

1142. creatine phosphate dephosphorylation, spontaneous
   Phosphocreatine => Creatinine + H+ + Phosphate  (myocyte_cytosol)

1143. phosphoribosylglycinamide synthetase
   ATP + Glycine + 5-Phospho-beta-D-ribosylamine => ADP + N1-(5-Phospho-D-ribosyl)glycinamide + H+ + Phosphate  (myocyte_cytosol)

1144. phosphoribosylglycinamide formyltransferase, irreversible
   10-Formyltetrahydrofolate + N1-(5-Phospho-D-ribosyl)glycinamide => N2-Formyl-N1-(5-phospho-D-ribosyl)glycinamide + H+ + "5,6,7,8-Tetrahydrofolate"  (myocyte_cytosol)

1145. phosphoribosylformylglycinamidine synthase
   ATP + N2-Formyl-N1-(5-phospho-D-ribosyl)glycinamide + L-Glutamine + H2O => ADP + 2-(Formamido)-N1-(5-phospho-D-ribosyl)acetamidine + L-Glutamate + 2 H+ + Phosphate  (myocyte_cytosol)

1146. phosphoribosylaminoimidazole synthetase
   ATP + 2-(Formamido)-N1-(5-phospho-D-ribosyl)acetamidine => ADP + 5-amino-1-(5-phospho-D-ribosyl)imidazole + H+ + Phosphate  (myocyte_cytosol)

1147. phosphoribosylaminoimidazole carboxylase
   5-amino-1-(5-phospho-D-ribosyl)imidazole + CO2 <=> 5-amino-1-(5-phospho-D-ribosyl)imidazole-4-carboxylate + H+  (myocyte_cytosol)

1148. phosphoribosylaminoimidazolesuccinocarboxamide synthase
   5-amino-1-(5-phospho-D-ribosyl)imidazole-4-carboxylate + L-Aspartate + ATP <=> (S)-2-[5-Amino-1-(5-phospho-D-ribosyl)imidazole-4-carboxamido]succinate + ADP + H+ + Phosphate  (myocyte_cytosol)

1149. threonine aldolase
   L-Threonine <=> Acetaldehyde + Glycine  (myocyte_cytosol)

1150. aldehyde dehydrogenase (acetaldehyde, NAD)
   Acetaldehyde + H2O + NAD+ => Acetate + 2 H+ + NADH  (myocyte_cytosol)

1151. acetyl-CoA synthetase
   Acetate + ATP + CoA => Acetyl-CoA + AMP + Diphosphate  (myocyte_cytosol)

1152. acetyl-CoA C-acetyltransferase
   2 Acetyl-CoA <=> Acetoacetyl-CoA + CoA  (myocyte_cytosol)

1153. Hydroxymethylglutaryl CoA synthase
   Acetoacetyl-CoA + Acetyl-CoA + H2O => CoA + H+ + Hydroxymethylglutaryl-CoA  (myocyte_cytosol)

1154. Hydroxymethylglutaryl CoA reductase
   CoA + (R)-Mevalonate + 2 NADP+ <=> 2 H+ + Hydroxymethylglutaryl-CoA + 2 NADPH  (myocyte_cytosol)

1155. acetyl-CoA carboxylase
   Acetyl-CoA + ATP + Bicarbonate => ADP + H+ + Malonyl-CoA + Phosphate  (myocyte_cytosol)

1156. fatty acid synthase (n-C10:0)
   3 H+ + Malonyl-CoA + 2 NADPH + octanoate => CO2 + CoA + Decanoate + H2O + 2 NADP+  (myocyte_cytosol)

1157. fatty acid synthase (n-C12:0)
   Decanoate + 3 H+ + Malonyl-CoA + 2 NADPH => CO2 + CoA + dodecanoate (C12:0) + H2O + 2 NADP+  (myocyte_cytosol)

1158. fatty acid synthase (n-C14:0)
   dodecanoate (C12:0) + 3 H+ + Malonyl-CoA + 2 NADPH => CO2 + CoA + H2O + 2 NADP+ + tetradecanoate (C14:0)  (myocyte_cytosol)

1159. fatty acid synthase (C15:0), cytosol
   17 H+ + 6 Malonyl-CoA + 12 NADPH + Propanoyl-CoA (C3:0CoA) => 6 CO2 + 7 CoA + 5 H2O + 12 NADP+ + pentadecanoate (C15:0)  (myocyte_cytosol)

1160. fatty acid synthase (n-C8:0), lumped reaction
   Acetyl-CoA + 8 H+ + 3 Malonyl-CoA + 6 NADPH => 3 CO2 + 4 CoA + 2 H2O + 6 NADP+ + octanoate  (myocyte_cytosol)

1161. malonyl-CoA decarboxylase
   H+ + Malonyl-CoA => Acetyl-CoA + CO2  (myocyte_cytosol)

1162. acetyl-CoA hydrolase
   Acetyl-CoA + H2O => Acetate + CoA + H+  (myocyte_cytosol)

1163. carnitine O-acetyltransferase
   Acetyl-CoA + L-Carnitine <=> O-Acetylcarnitine + CoA  (myocyte_cytosol)

1164. methylenetetrahydrofolate reductase (NADPH2)
   5-Methyltetrahydrofolate + NADP+ <=> 2 H+ + "5,10-Methylenetetrahydrofolate" + NADPH  (myocyte_cytosol)

1165. methylenetetrahydrofolate dehydrogenase (NADP)
   "5,10-Methylenetetrahydrofolate" + NADP+ <=> "5,10-Methenyltetrahydrofolate" + NADPH  (myocyte_cytosol)

1166. formimidoyltetrahydrofolate cyclodeaminase
   5-Formiminotetrahydrofolate + 2 H+ <=> "5,10-Methenyltetrahydrofolate" + Ammonium  (myocyte_cytosol)

1167. methenyltetrahydrofolate cyclohydrolase
   H2O + "5,10-Methenyltetrahydrofolate" <=> 10-Formyltetrahydrofolate + H+  (myocyte_cytosol)

1168. argininosuccinate synthase
   L-Aspartate + ATP + L-Citrulline => AMP + N(omega)-(L-Arginino)succinate + H+ + Diphosphate  (myocyte_cytosol)

1169. aspartate carbamoyltransferase (reversible)
   L-Aspartate + Carbamoyl phosphate <=> N-Carbamoyl-L-aspartate + H+ + Phosphate  (myocyte_cytosol)

1170. dihydroorotase
   (S)-Dihydroorotate + H2O <=> N-Carbamoyl-L-aspartate + H+  (myocyte_cytosol)

1171. carbamoyl-phosphate synthase (glutamine-hydrolysing)
   2 ATP + L-Glutamine + H2O + Bicarbonate => 2 ADP + Carbamoyl phosphate + L-Glutamate + 2 H+ + Phosphate  (myocyte_cytosol)

1172. CTP synthase (glutamine)
   ATP + L-Glutamine + H2O + UTP => ADP + CTP + L-Glutamate + 2 H+ + Phosphate  (myocyte_cytosol)

1173. glutamine phosphoribosyldiphosphate amidotransferase
   L-Glutamine + H2O + 5-Phospho-alpha-D-ribose 1-diphosphate => L-Glutamate + Diphosphate + 5-Phospho-beta-D-ribosylamine  (myocyte_cytosol)

1174. GMP synthase (glutamine-hydrolysing)
   ATP + L-Glutamine + H2O + Xanthosine 5'-phosphate => AMP + L-Glutamate + GMP + 2 H+ + Diphosphate  (myocyte_cytosol)

1175. guanylate kinase (GMP:ATP)
   ATP + GMP <=> ADP + GDP  (myocyte_cytosol)

1176. GMP reductase
   GMP + 2 H+ + NADPH => IMP + NADP+ + Ammonium  (myocyte_cytosol)

1177. IMP dehydrogenase
   H2O + IMP + NAD+ => H+ + NADH + Xanthosine 5'-phosphate  (myocyte_cytosol)

1178. aconitase
   Citrate <=> Isocitrate  (myocyte_cytosol)

1179. adenylate kinase
   AMP + ATP <=> 2 ADP  (myocyte_cytosol)

1180. adenylate kinase, mitochondrial
   AMP + ATP <=> 2 ADP  (myocyte_mitochondrion)

1181. adenylate cyclase
   ATP => cAMP + Diphosphate  (myocyte_cytosol)

1182. 3',5'-cyclic-nucleotide phosphodiesterase
   cAMP + H2O => AMP + H+  (myocyte_cytosol)

1183. alphaketobutyrate dehydrogenase (mitochondrial)
   2-Oxobutanoate + CoA + NAD+ => CO2 + NADH + Propanoyl-CoA (C3:0CoA)  (myocyte_mitochondrion)

1184. acetyl-CoA C-acetyltransferase, mitochondrial
   2-Methyl-3-acetoacetyl-CoA + CoA <=> Acetyl-CoA + Propanoyl-CoA (C3:0CoA)  (myocyte_mitochondrion)

1185. acetyl-CoA C-acetyltransferase, mitochondrial
   2 Acetyl-CoA <=> Acetoacetyl-CoA + CoA  (myocyte_mitochondrion)

1186. 3-hydroxyacyl-CoA dehydrogenase (acetoacetyl-CoA) mitochondrial
   Acetoacetyl-CoA + H+ + NADH <=> (S)-3-Hydroxybutyryl-CoA + NAD+  (myocyte_mitochondrion)

1187. 3-hydroxyacyl-CoA dehydratase (3-hydroxybutanoyl-CoA)
   (S)-3-Hydroxybutyryl-CoA <=> trans-But-2-enoyl-CoA + H2O  (myocyte_mitochondrion)

1188. acyl-CoA dehydrogenase (butanoyl-CoA C4:0CoA)
   Butanoyl-CoA (C4:0CoA) + FAD <=> trans-But-2-enoyl-CoA + FADH2  (myocyte_mitochondrion)

1189. glutaryl-CoA dehydrogenase, mitochondrial
   FAD + Glutaryl-CoA + H+ <=> trans-But-2-enoyl-CoA + CO2 + FADH2  (myocyte_mitochondrion)

1190. Hydroxymethylglutaryl CoA synthase (ir)
   Acetoacetyl-CoA + Acetyl-CoA + H2O => CoA + H+ + Hydroxymethylglutaryl-CoA  (myocyte_mitochondrion)

1191. hydroxymethylglutaryl-CoA lyase, mitochondrial
   Hydroxymethylglutaryl-CoA => Acetoacetate + Acetyl-CoA  (myocyte_mitochondrion)

1192. (R)-3-Hydroxybutanoate:NAD+ oxidoreductase
   (R)-3-Hydroxybutanoate + NAD+ <=> Acetoacetate + H+ + NADH  (myocyte_mitochondrion)

1193. 3-oxoacid CoA-transferase
   Acetoacetate + Succinyl-CoA <=> Acetoacetyl-CoA + Succinate  (myocyte_mitochondrion)

1194. succinate dehydrogenase
   Succinate + Ubiquinone-10 <=> Fumarate + Ubiquinol-10  (myocyte_mitochondrion)

1195. fumarase, mitochondrial
   Fumarate + H2O <=> L-Malate  (myocyte_mitochondrion)

1196. malate dehydrogenase, mitochondrial
   L-Malate + NAD+ <=> H+ + NADH + Oxaloacetate  (myocyte_mitochondrion)

1197. aspartate transaminase, mitochondrial
   2-Oxoglutarate + L-Aspartate <=> L-Glutamate + Oxaloacetate  (myocyte_mitochondrion)

1198. 4-aminobutyrate transaminase, reversible (mitochondrial)
   4-Aminobutanoate + 2-Oxoglutarate <=> L-Glutamate + Succinic semialdehyde  (myocyte_mitochondrion)

1199. glutamate 5-kinase, mitochondrial
   ATP + L-Glutamate => ADP + L-Glutamate 5-phosphate  (myocyte_mitochondrion)

1200. glutamate-5-semialdehyde dehydrogenase, mitochondrial
   L-Glutamate 5-phosphate + H+ + NADPH => L-Glutamate 5-semialdehyde + NADP+ + Phosphate  (myocyte_mitochondrion)

1201. L-glutamate 5-semialdehyde dehydratase (spontaneous) mitochondrial
   L-Glutamate 5-semialdehyde <=> 1-Pyrroline-5-carboxylate + H+ + H2O  (myocyte_mitochondrion)

1202. 1-pyrroline-5-carboxylate dehydrogenase, mitochondrial
   1-Pyrroline-5-carboxylate + 2 H2O + NAD+ => L-Glutamate + H+ + NADH  (myocyte_mitochondrion)

1203. glutamate dehydrogenase (NAD), mitochondrial
   L-Glutamate + H2O + NAD+ <=> 2-Oxoglutarate + H+ + NADH + Ammonium  (myocyte_mitochondrion)

1204. 2-oxoglutarate dehydrogenase, mitochondrial
   2-Oxoglutarate + CoA + NAD+ => CO2 + NADH + Succinyl-CoA  (myocyte_mitochondrion)

1205. 5-aminolevulinate synthase
   Glycine + H+ + Succinyl-CoA => 5-Amino-4-oxopentanoate + CO2 + CoA  (myocyte_mitochondrion)

1206. methylmalonyl-CoA mutase
   (R)-Methylmalonyl-CoA <=> Succinyl-CoA  (myocyte_mitochondrion)

1207. Succinate--CoA ligase (ADP-forming)
   ATP + CoA + Succinate <=> ADP + Phosphate + Succinyl-CoA  (myocyte_mitochondrion)

1208. Succinate--CoA ligase (GDP-forming)
   CoA + GTP + Succinate <=> GDP + Phosphate + Succinyl-CoA  (myocyte_mitochondrion)

1209. aspartate transaminase, mitochondrial
   3-Sulfino-L-alanine + 2-Oxoglutarate => L-Glutamate + 3-Sulfinylpyruvate  (myocyte_mitochondrion)

1210. glutamate dehydrogenase (NADP), mitochondrial
   L-Glutamate + H2O + NADP+ <=> 2-Oxoglutarate + H+ + NADPH + Ammonium  (myocyte_mitochondrion)

1211. isoleucine transaminase, mitochondrial
   2-Oxoglutarate + L-Isoleucine <=> (S)-3-Methyl-2-oxopentanoate + L-Glutamate  (myocyte_mitochondrion)

1212. 3-Methyl-2-oxobutanoate dehydrogenase, mitochondrial
   (S)-3-Methyl-2-oxopentanoate + CoA + NAD+ => 2-Methylbutanoyl-CoA + CO2 + NADH  (myocyte_mitochondrion)

1213. acyl-CoA dehydrogenase, mitochondrial
   2-Methylbutanoyl-CoA + FAD <=> trans-2-Methylbut-2-enoyl-CoA + FADH2  (myocyte_mitochondrion)

1214. enoyl-CoA hydratase, mitochondrial
   trans-2-Methylbut-2-enoyl-CoA + H2O <=> (S)-3-Hydroxy-2-methylbutyryl-CoA  (myocyte_mitochondrion)

1215. 3-hydroxyacyl-CoA dehydrogenase (2-Methylacetoacetyl-CoA), mitochondrial
   (S)-3-Hydroxy-2-methylbutyryl-CoA + NAD+ <=> 2-Methyl-3-acetoacetyl-CoA + H+ + NADH  (myocyte_mitochondrion)

1216. leucine transaminase, mitochondrial
   2-Oxoglutarate + L-Leucine <=> 4-Methyl-2-oxopentanoate + L-Glutamate  (myocyte_mitochondrion)

1217. 3-Methyl-2-oxobutanoate dehydrogenase, mitochondrial
   4-Methyl-2-oxopentanoate + CoA + NAD+ => CO2 + Isovaleryl-CoA + NADH  (myocyte_mitochondrion)

1218. acyl-CoA dehydrogenase, mitochondrial
   FAD + Isovaleryl-CoA <=> 3-Methylbut-2-enoyl-CoA + FADH2  (myocyte_mitochondrion)

1219. methylcrotonoyl-CoA carboxylase, mitochondrial
   3-Methylbut-2-enoyl-CoA + ATP + Bicarbonate => 3-Methylglutaconyl-CoA + ADP + H+ + Phosphate  (myocyte_mitochondrion)

1220. methylglutaconyl-CoA hydratase
   3-Methylglutaconyl-CoA + H2O <=> Hydroxymethylglutaryl-CoA  (myocyte_mitochondrion)

1221. ornithine transaminase, mitochondrial
   2-Oxoglutarate + L-Ornithine <=> L-Glutamate + L-Glutamate 5-semialdehyde  (myocyte_mitochondrion)

1222. 2-oxoadipate transaminase, mitochondrial
   L-2-Aminoadipate + 2-Oxoglutarate <=> 2-Oxoadipate + L-Glutamate  (myocyte_mitochondrion)

1223. 2-Oxoglutarate dehydrogenase complex, mitochondrial
   2-Oxoadipate + CoA + NAD+ => CO2 + Glutaryl-CoA + NADH  (myocyte_mitochondrion)

1224. saccharopine dehydrogenase (NAD, L-glutamate-forming), mitochondrial
   H2O + L-Saccharopine + NAD+ <=> L-2-Aminoadipate 6-semialdehyde + L-Glutamate + H+ + NADH  (myocyte_mitochondrion)

1225. L-aminoadipate-semialdehyde dehydrogenase (NADH), mitochondrial
   L-2-Aminoadipate 6-semialdehyde + H2O + NAD+ => L-2-Aminoadipate + 2 H+ + NADH  (myocyte_mitochondrion)

1226. valine transaminase, mitochondrial
   2-Oxoglutarate + L-Valine <=> 3-Methyl-2-oxobutanoate + L-Glutamate  (myocyte_mitochondrion)

1227. 3-Methyl-2-oxobutanoate dehydrogenase, mitochondrial
   3-Methyl-2-oxobutanoate + CoA + NAD+ => CO2 + Isobutyryl-CoA + NADH  (myocyte_mitochondrion)

1228. acyl-CoA dehydrogenase, mitochondrial
   FAD + Isobutyryl-CoA <=> 2-Methylprop-2-enoyl-CoA + FADH2  (myocyte_mitochondrion)

1229. enoyl-CoA hydratase, mitochondrial
   2-Methylprop-2-enoyl-CoA + H2O <=> (S)-3-Hydroxyisobutyryl-CoA  (myocyte_mitochondrion)

1230. 3-hydroxyisobutyryl-CoA hydrolase, mitochondrial
   H2O + (S)-3-Hydroxyisobutyryl-CoA => (S)-3-hydroxyisobutyrate + CoA + H+  (myocyte_mitochondrion)

1231. 3-hydroxyisobutyrate dehydrogenase, mitochondrial
   (S)-3-hydroxyisobutyrate + NAD+ <=> H+ + (S)-Methylmalonate semialdehyde + NADH  (myocyte_mitochondrion)

1232. aldehyde dehydrogenase (NAD), mitochondrial
   H2O + (S)-Methylmalonate semialdehyde + NAD+ => 2 H+ + Methylmalonate + NADH  (myocyte_mitochondrion)

1233. (S)-methylmalonyl-CoA hydrolase
   CoA + H+ + Methylmalonate => H2O + (S)-Methylmalonyl-CoA  (myocyte_mitochondrion)

1234. methylmalonyl-CoA epimerase, mitochondrial
   (S)-Methylmalonyl-CoA <=> (R)-Methylmalonyl-CoA  (myocyte_mitochondrion)

1235. Propionyl-CoA carboxylase, mitochondrial
   ATP + Bicarbonate + Propanoyl-CoA (C3:0CoA) <=> ADP + H+ + (S)-Methylmalonyl-CoA + Phosphate  (myocyte_mitochondrion)

1236. methylmalonate-semialdehyde dehydrogenase (acylating)
   CoA + (S)-Methylmalonate semialdehyde + NAD+ => CO2 + NADH + Propanoyl-CoA (C3:0CoA)  (myocyte_mitochondrion)

1237. carnitine O-aceyltransferase, mitochondrial
   CoA + propionyl-carnitine <=> L-Carnitine + Propanoyl-CoA (C3:0CoA)  (myocyte_mitochondrion)

1238. carnitine docosahexaenoyltransferase (C22:6Crn, n3), mitochondrial
   L-Carnitine + "docosahexaenoyl-CoA (C22:6CoA, n-3)" <=> CoA + "docosahexaenoyl carnitine (C22:6Crn, n-3)"  (myocyte_mitochondrion)

1239. carnitine docosapentaenoyltransferase (C22:5Crn, n3), mitochondrial
   L-Carnitine + "docosapentaenoyl-CoA (C22:5CoA, n-3)" <=> CoA + "docosapentaenoyl carnitine (C22:5Crn, n-3)"  (myocyte_mitochondrion)

1240. carnitine eicosatetraenoyltransferase (C20:5Crn, n3), mitochondrial
   L-Carnitine + "eicosapentaenoyl-CoA (C20:5CoA, n-3)" <=> CoA + "eicosapentaenoyl carnitine (C20:5Crn, n-3)"  (myocyte_mitochondrion)

1241. carnitine eicosatetraenoyltransferase (C20:4Crn, n6), mitochondrial
   L-Carnitine + "eicosatetraenoyl-CoA (C20:4CoA, n-6)" <=> CoA + "eicosatetraenoyl carnitine (C20:4Crn, n-6)"  (myocyte_mitochondrion)

1242. carnitine eicosatrienoyltransferase (C20:3Crn, n6), mitochondrial
   L-Carnitine + "eicosatrienoyl-CoA (C20:3CoA, n-6)" <=> CoA + "eicosatrienoyl carnitine (C20:3Crn, n-6)"  (myocyte_mitochondrion)

1243. carnitine hexadecenoyltransferase (C16:1Crn, n7), mitochondrial
   L-Carnitine + "hexadecenoyl-CoA (C16:1CoA, n-7)" <=> CoA + "hexadecenoyl carnitine (C16:1Crn, n-7)"  (myocyte_mitochondrion)

1244. carnitine pentadecanoyltransferase (C17:0CoA), mitochondrial
   L-Carnitine + heptadecanoyl CoA (C17:0CoA) <=> CoA + heptadecanoyl carnitine (C17:0Crn)  (myocyte_mitochondrion)

1245. carnitine octadecenoyltransferase (C18:1Crn, n9), mitochondrial
   L-Carnitine + "octadecenoyl-CoA (C18:1CoA, n-9)" <=> CoA + "octadecenoyl carnitine (C18:1Crn, n9)"  (myocyte_mitochondrion)

1246. carnitine octadecadienoyltransferase (C18:2Crn, n6), mitochondrial
   L-Carnitine + "octadecadienoyl-CoA (C18:2CoA, n-6)" <=> CoA + "octadecadienoyl carnitine (C18:2Crn, n-6)"  (myocyte_mitochondrion)